# deacetylisoipecoside synthase
EC 3.5.99.15
Class: Hydrolases > Acting on carbon-nitrogen bonds, other than peptide bonds > In other compounds
Systematic name: deacetylisoipecoside dopamine-hydolase (secologanin-forming)
Also called: deacetylisoipecoside dopamine-lyase; deacetylisoipecoside dopamine-lyase (secologanin-forming)

[Reaction]
deacetylisoipecoside + H2O = dopamine + secologanin

[Reactions in KEGG]
Dopamine + Secologanin <=> Deacetylisoipecoside + H2O (R05750)

[Substrates]
deacetylisoipecoside; H2O

[Products]
dopamine; secologanin

[Pathways]
Isoquinoline alkaloid biosynthesis (map00950)
Biosynthesis of secondary metabolites (map01110)

[Comment]
The enzyme from the leaves of Alangium lamarckii differs in enantiomeric specificity from EC 3.5.99.16, deacetylipecoside synthase. The product is rapidly converted to demethylisoalangiside.

[History]
EC 3.5.99.15 created 2000 as EC 4.3.3.3, transferred 2024 to EC 3.5.99.15

[References]
DeEknamkul W et al. Enzymatic condensation of dopamine and secologanin by cell-free extracts of Alangium lamarckii. Phytochemistry 45:477-484 (1997)
